3-iodo-L-tyrosine (Homo sapiens): relations recorded in Recon X
These relations were computed from reaction records, so a cited paper may support only one of the underlying steps.

3-iodo-L-tyrosine is produced from L-tyrosine [PMID 2997169, 3153466, 3475693]; iodine atom [PMID 2997169, 3153466, 3475693].
3-iodo-L-tyrosine is used to produce 2-aminoacrylic acid [PMID 2997169, 3153466, 3475693]; 3,3',5-triiodo-L-thyronine [PMID 2997169, 3153466, 3475693]; 3,5-diiodo-L-tyrosine [PMID 2997169]; iodide [PMID 2997169, 16910871].
3-iodo-L-tyrosine reacts with 3,5-diiodo-L-tyrosine [PMID 2997169, 3153466, 3475693]; hydrogen peroxide [PMID 2997169, 3153466, 3475693]; iodine atom [PMID 2997169].